coenzyme A(4-) (Homo sapiens): relations recorded in HumanCyc
Pathway Commons derived these pairs by rule from the database's reactions. Any PMIDs belong to those reactions, and may not test the pair.

coenzyme A(4-) is produced from (3E,5Z)-tetradecadienoyl-CoA(4-); (9S,13S)-1a,1b-dinor-10,11-dihydro-12-oxo-15-phytoenoyl-CoA(4-); (R)-carnitine [PMID 44, 2005, 1735445, 1988962, 2355017, 3759988 and 47 more]; (R)-dihydrolipoamide; 1-O-acyl-sn-glycero-3-phosphocholine(1+) [PMID 12925777, 16243729, 16704971, 16864775, 17182612, 18195019 and 6 more]; 1-alkyl-sn-glycero-3-phosphocholine; 2,3-didehydroadipoyl-CoA(5-); 2-arylethylamine; 2-monoglyceride [PMID 12618427, 12824082, 14970677, 25838202]; 3-hydroxy-2-methylpropanoyl-CoA(4-) [PMID 8188708, 11580916]; 3-hydroxypropanoyl-CoA(4-) [PMID 8188708, 8824301, 10989434]; 3-oxo-23,24-bisnorchol-4-en-22-oyl-CoA(4-); 4-hydroxybenzoyl-CoA(4-); 6-hydroxysphingosine(1+); L-glutamate(1-) [PMID 12459178, 15050968]; N-phenylhydroxylamine; OPC4-CoA; S-adenosyl-L-methionine zwitterion; alkane-alpha,omega-diamine; alpha-2,8-linked polymer of sialic acid; anilines; butyryl-CoA(4-) [PMID 2005, 4475632, 5810070, 11356164, 12133002, 18175080 and 1 more]; chenodeoxycholoyl-CoA(4-) [PMID 2037576, 8034703, 10884298, 11980911, 12543708, 12663868 and 1 more]; cholesterol [PMID 2760547, 7822296, 8049197, 8407899, 9242919, 9756920 and 5 more]; choline [PMID 1339386, 10861222].
coenzyme A(4-) is produced from choloyl-CoA(4-) [PMID 438652, 2037576, 3741411, 6884990, 8034703, 10092594 and 12 more]; dodecan-1-ol; erucoyl-CoA(4-); ethanol; glyoxylate; heparan sulfate alpha-D-glucosaminide; lauroyl-CoA(4-) [PMID 1436039, 2669958, 3955080, 9498103, 11756679, 12828998 and 1 more]; long-chain fatty alcohol; myristoyl-CoA(4-) [PMID 2669958, 11756679, 12403251, 15507492, 15653102, 19137688]; octanoyl-CoA(4-) [PMID 1121274, 1679347, 1735445, 1988962, 2355017, 2669958 and 9 more]; peptidyl-cysteine; phytosphingosine(1+); sphingosine(1+); taurine zwitterion [PMID 2037576, 8034703, 10884298, 11980911, 12543708, 12663868 and 1 more].
coenzyme A(4-) is used to produce (25R)-3alpha,7alpha,12alpha-trihydroxy-5beta-cholestan-26-oyl-CoA(4-); (25R)-3alpha,7alpha-dihydroxy-5beta-cholestan-26-oyl-CoA(4-); acetoacetyl-CoA(4-) [PMID 1358203, 4073493, 7061490, 7893153, 11087424, 11108725 and 3 more]; malonyl-CoA(5-) [PMID 1735445, 1988962, 2355017, 6361812, 7892212, 11756679 and 4 more].
coenzyme A(4-) reacts with (25R)-3alpha,7alpha,12alpha-trihydroxy-5beta-cholestan-26-oate; (25R)-3alpha,7alpha-dihydroxy-5beta-cholestan-26-oate; (4Z,7Z,10Z,13Z,16Z,19Z)-docosahexaenoate; 2-methyl-3-oxoacyl-CoA(4-); acetoacetate [PMID 4073493, 7061490, 12623130, 20102333, 23396451]; malonate(2-); omega-hydroxytriacontanoate.